Drug: Fenvalerate (BAN)
KEGG drug D07952
Also called: Acadrex (TN)

## Properties
* Formula: C25H22ClNO3
* Exact mass: 419.1288
* Mol weight: 419.90

## Efficacy
* Antiparasitic, Insecticide

## Targets
* voltage-gated sodium channel

## Comment
* Pyrethroid
* Same as: C10988

## Cross-references
* CAS: 51630-58-1
* PubChem: 96024647
* ChEBI: 5014
* LigandBox: D07952
* J-GLOBAL: J3.515G
